Isoprenoid formation
Designing microorganisms for heterologous biosynthesis of cannabinoids. Ângela Carvalho, et al. FEMS Yeast Res. 2017 Jun;17(4):fox037. PMC5812543, F1

Isoprenoid formation in S. cerevisiae. The isoprenoid biosynthesis starts with acetyl-CoA, which is derived from the glycolytic pathway. At the end of the MVA, the both isoprenoids IPP and DMAPP are formed. Subsequently, GPP and FPP are formed by the ERG20 protein. The different colors represent the different strategies applied for improved isoprenoid production. HMG-CoA—3-hydroxy-3-methylglutaryl coenzyme A, IPP—isopentenyl diphosphate, DMAPP—dimethylallyl diphosphate, GPP—geranyl diphosphate, FPP—farnesyl diphosphate, PDC—pyruvate decarboxylase, ADH1-5—alcohol dehydrogenase, ALD6—aldehyde dehydrogenase, ACS1/ACS2—acetyl-coA synthetase, ERG10—acetyl-CoA C-acetyltransferase, ERG13—3-hydroxy-3-methylglutaryl-CoA synthase, tHMGR—truncated 3-hydroxy-3-methylglutaryl-CoA reductase, ERG12—mevalonate kinase, ERG8—phosphomevalonate kinase, ERG19—mevalonate diphosphate decarboxylase, IDI1—isopentenyl diphosphate:dimethylallyl diphosphate isomerase, ERG20—farnesyl diphosphate synthetase, ERG20WW—ERG20-F96W-N127W, Δerg20—ERG20 knock out, UPC2-1—sterol regulatory element binding protein.

Candidate Homo sapiens genes, from OCR of the figure and alias matching: PDC, IDI1, KLHL27
